GOT2 (glutamic-oxaloacetic transaminase 2, mitochondrial (aspartate aminotransferase 2))
Signalling relations curated in SPIKE. Organism: Homo sapiens.

- Interacts with: HSPA8 (IP) [PMID 16189514]; THOC7 (Y2H) [PMID 16169070, 17145710]; CTNNBIP1 (IP) [PMID 17353931]; MDH2 (IP) [PMID 16189514]; MPG (IP) [PMID 17353931]; ZDHHC6 (IP) [PMID 16169070]